Compound: 2,3-Dinor-8-iso prostaglandin F1alpha
KEGG compound C14795
Also called: 2,3-Dinor-8-iso PGF1alpha

Properties
Formula: C18H32O5
Exact mass: 328.2250
Mol weight: 328.44

Pathways
Arachidonic acid metabolism (map00590)

Classification
Lipids > FA  Fatty acyls > FA03 Eicosanoids > FA0301 Prostaglandins

Cross-references
PubChem: 17395793
ChEBI: 34229
LIPIDMAPS: LMFA03010154
NIKKAJI: J761.064E
